CIGB-300-mediated effects on T-ALL cells
Clinical-Grade Peptide-Based Inhibition of CK2 Blocks Viability and Proliferation of T-ALL Cells and Counteracts IL-7 Stimulation and Stromal Support. Yasser Perera, et al. Cancers (Basel). 2020 Jun;12(6):1377. PMC7352628, F7

Model of CIGB-300-mediated effects on T-ALL cells. (A) T-ALL cell viability and proliferation relies on cell-intrinsic signals and extracellular cues such as IL-7, which activate PI3K/Akt/mTOR and JAK/STAT pathways. CK2 phosphorylates and thereby inactivates PTEN leading to activation of PI3K/Akt/mTOR signaling []. This effect is reinforced by CK2-mediated direct phosphorylation of Akt []. In addition, CK2 binds to IL-7R (this interaction is not shown in the cartoon), which is essential for IL-7-mediated maximal signaling []. (B) In the present study, we showed that CIGB-300, a plasma membrane-crossing CK2 peptide antagonist [], binds to and inhibits B23/NPM1 (which does not appear to be critical for CIGB-300 anti-T-ALL effects) and to CK2. The effects of CIGB-300 in T-ALL cells appear to be mediated mainly by its ability to inhibit CK2 activation, which results in reversion of cell-intrinsic and IL-7-mediated activation of PI3K/Akt/mTOR pathway as well as abrogation of IL-7-mediated JAK/STAT signaling. As a consequence of these effects, T-ALL cells enter apoptosis and no longer proliferate.

Possible Homo sapiens genes, matched automatically to the figure's text: IL7R, JAK3, PTEN, JAK1
